PCD1 (SGD:S000004141)
Organism: Saccharomyces cerevisiae S288C
Type: Gene Ontology causal activity model

Annotated activities:
- PCD1 has 8-oxo-7,8-dihydroguanosine triphosphate pyrophosphatase activity [PMID 15475388]
- PCD1 has coenzyme A diphosphatase activity [PMID 10922370]
- PCD1 acts in DNA repair [PMID 15475388]
Other statements:
- PCD1 (located in cytosol) [PMID 26928762]
- PCD1 (located in peroxisome) [PMID 10922370]